Penicillin G from Penicillium chrysogenum
Organism: Penicillium chrysogenum
Type: Gene Ontology causal activity model
Gene products: aatA, acvA, ipnA

Activities:
1. N-(5-amino-5-carboxypentanoyl)-L-cysteinyl-D-valine synthase activity, enabled by acvA [direct assay: PMID 9355751]
   L-cysteine (located in cytosol) + L-valine zwitterion (located in cytosol) + L-2-aminoadipate(1-) (located in cytosol) => N-[(5S)-5-ammonio-5-carboxylatopentanoyl]-L-cysteinyl-D-valinate (located in cytosol) [PMID 9355751]
   occurs in: cytosol [PMID 12223189]
   part of: penicillin biosynthetic process [PMID 9355751]

2. isopenicillin-N synthase activity, enabled by ipnA [direct assay: PMID 1368505]
   N-[(5S)-5-ammonio-5-carboxylatopentanoyl]-L-cysteinyl-D-valinate (located in cytosol) => isopenicillin N(1-) (located in cytosol) [PMID 1368505]
   occurs in: cytosol [PMID 1899377]
   part of: penicillin biosynthetic process [PMID 1368505]

3. isopenicillin-N N-acyltransferase activity, enabled by aatA [direct assay: PMID 2120195]
   isopenicillin N(1-) (located in cytosol) => benzylpenicillin(1-) [PMID 2120195]
   occurs in: peroxisomal matrix [PMID 18439860]
   part of: penicillin biosynthetic process [PMID 2120195]